Production of [13C-1]ribose or [13C3-1,4,5]ribose in the oxidative or non-oxidative PPP from [13C2-1,2]glucose
Exploring cancer metabolism using stable isotope-resolved metabolomics (SIRM). Ronald C. Bruntz, et al. J Biol Chem. 2017 Jul 14;292(28):11601-11609. PMC5512057, F1

Production of [13C-1]ribose or [13C3-1,4,5]ribose in the oxidative or non-oxidative PPP from [13C2-1,2]glucose. Example scheme depicting generation of singly labeled ribose from the oxidative PPP or triply labeled ribose from the non-oxidative PPP. Glucose 6-phosphate (G6P) enters the oxidative pentose phosphate pathway to produce M + 1 ribulose 5-phosphate (Ru5P), which enters the non-oxidative branch to produce xylulose 5-phosphate (X5P) and ribose 5-phosphate (R5P). Transketolase (TK) transfers the first two carbons of X5P to R5P to produce [13C2-1,3]sedoheptulose 7-phosphate (S7P). Transaldolase (TA) transfers the first three carbons from S7P to glyceraldehyde 3-phosphate (GA3P), which can be derived from glycolysis (arrow) to produce F6P. TK then transfers two carbons from F6P to produce X5P and subsequently R5P. Note that F6P derived from X5P via TK can re-enter glycolysis to produce [13C1-3]GA3P and subsequently [13C1-3]lactate. Striped circles indicate labeled carbons derived from non-oxidative PPP. Other isotopomers are possible and are not shown for simplicity. E4P, erythrose 4-phosphate.
